MNXR186703: reaction in the MetaNetX namespace

Reaction: thiocyanate + indole-3-carbinonium ion = indolylmethylisothiocyanate
Not balanced or not checked.
Compounds:
- thiocyanate (MNXM1363636; chebi:18022), CNS, charge -1, SMILES N#C[S-]
- indole-3-carbinonium ion (MNXM163823; metacycM:CPD-19511), C9H6N, charge 1, SMILES [CH+]=C1C=NC2=C1C=CC=C2
- indolylmethylisothiocyanate (MNXM7445; metacycM:CPDQT-429), C10H8N2S, charge 0, SMILES S=C=NCC1=CNC2=C1C=CC=C2

The same reaction in each source database:
- ModelSEED rxn46131: indol-3-ylmethylisothiocyanate = H+ + isothiocyanate + indole-3-carbinonium ion
